Pathway figure: Cascade of events triggered by the overexpression of RB1CC1 in SCZ pathogenesis
Paper: RB1CC1 duplication and aberrant overexpression in a patient with schizophrenia: further phenotype delineation and proposal of a pathogenetic mechanism. Edoardo Errichiello, et al. Mol Genet Genomic Med. 2021 Jan;9(1):e1561. PMC7963413, F2
Text mining of the figure suggests these Homo sapiens genes: TSC1, TSC2, RB1CC1
Text mining of the figure suggests these Mus musculus genes: Tsc1, Tsc2, Rb1cc1

Caption: Cascade of events triggered by the overexpression of RB1CC1 in SCZ pathogenesis. Duplication‐induced overexpression of RB1CC1/FIP200 inhibits FAK, which physiologically regulates cell spreading and motility upon FAK‐Src signaling complex formation and paxillin/ERK1/2 phosphorylation and activation. Upregulated RB1CC1 also blocks PYK2 tyrosine kinase activity upon PI3K/Akt pathway, which promotes cell survival and proliferation, and GSK3 signaling, which instead controls neurogenesis, neuronal polarization, and axon growth during brain development. Importantly, PYK2 indirectly enhances paxillin activation through ERK1/2 MAP kinases. Finally, overexpressed RB1CC1 interferes with TSC1–TSC2 complex assembly/stabilization, a critical negative regulator of mTORC1. MTORC1 controls anabolic processes to promote cell growth and, importantly, strongly prevents autophagy initiation by regulating the activity of the ULK1 complex that is required for the formation of autophagosomes. Thus, the lack of mTORC1 inhibition by TSC1/TSC2 finally leads to autophagy blockade and neurocytotoxicity
